The DUF2754 domain or YaiZ (DUF2754) Family (TC 9.B.382)
========================================================

Transporter Classification Database family. Class 9: Incompletely Characterized Transport Systems; subclass 9.B: Putative transport proteins.

The DUF2754 domain or YaiZ (DUF2754) Family

This family consists of short proteins (~70 aas) with 2 TMSs. The DUF2754 and DUF2755 (TC# 9.B.381) proteins are often encoded by two genes that are adjacent to each other in a single operon. Their functions, like those of DUF2755 homologs, are not known.